A KEGG ortholog group

[Reactions catalysed]
- 3-Amino-4,7-dihydroxycoumarin <=> 3-Amino-4,7-dihydroxy-8-chlorocoumarin (R06766)

[Pathways]
- Novobiocin biosynthesis (map00401)
- Biosynthesis of secondary metabolites (map01110)

Name of this ortholog: clorobiocin biosynthesis protein Clo-hal
KEGG ortholog K12714
Symbol: clohal

[References]
- Pojer F et al. Molecular cloning and sequence analysis of the clorobiocin biosynthetic gene cluster: new insights into the biosynthesis of aminocoumarin antibiotics. Microbiology 148:3901-11 (2002) doi:10.1099/00221287-148-12-3901
